Schematic representation of the parkinsonian basal ganglia motor loop, showing the location of group III metabotropic glutamate (mGlu) receptors
Therapeutic potential of targeting group III metabotropic glutamate receptors in the treatment of Parkinson's disease. Susan Duty. Br J Pharmacol. 2010 Sep;161(2):271-287. PMC2989582, F1

Schematic representation of the parkinsonian basal ganglia motor loop, showing the location of group III metabotropic glutamate (mGlu) receptors. The loss of striatal dopamine innervation following substantia nigra pars compacta (SNc) degeneration in Parkinson's disease (PD) produces opposing downstream changes in firing of the two main basal ganglia pathways. Thick lines indicate overactive pathways; thin lines indicate underactive pathways; dotted lines indicate degenerated pathways. In the direct pathway, loss of dopamine D1-like receptor stimulation reduces firing of GABAergic striatal efferents to the substantia nigra pars reticulata (SNr), while in the indirect pathway, loss of inhibitory D2-like receptor stimulation leads to increased firing in the GABAergic striatopallidal pathway, which in turn inhibits GABAergic drive to the subthalamic nucleus (STN), leading to increased firing of the glutamatergic STN efferents to the SNr and SNc. The increased glutamatergic innervation of the SNr ultimately drives inhibition of thalamocortical feedback, resulting in the motor deficits seen in PD, while the increased glutamatergic innervation in the SNc may contribute to the progressive SNc degeneration. Group III mGlu receptors (mGlu4, 7 or 8), indicated by black stars, are found on pre-synaptic terminals of intrinsic basal ganglia pathways where their activation may serve to restrict transmitter release. Receptor subtypes indicated in bold have been confirmed as functional, while those in red have been shown to lack function. DA, dopamine; Glut, glutamate.

Automatic matches of the figure's words to Homo sapiens gene names (unchecked): GRM4, GRM8, GRM7, SLC2A1
